# RNA-binding protein 3
KEGG ortholog K13186
Symbol: RBM3

Functional classification:
* KEGG Orthology (KO) > Brite Hierarchies > Protein families: genetic information processing > Spliceosome
* Spliceosome > Other splicing related proteins > Spliceosome associated proteins (SAPs) > RNA binding proteins (RBPs)

Genes in model organisms:
* Homo sapiens (human): RBM3
* Mus musculus (house mouse): Rbm3-ps, Rbm3
* Rattus norvegicus (rat): Rbm3

References:
* Smart F et al. Two isoforms of the cold-inducible mRNA-binding protein RBM3 localize to dendrites and promote translation. J Neurochem 101:1367-79 (2007) doi:10.1111/j.1471-4159.2007.04521.x
